Protein Signatures for Classification and Prognosis of Gastric Cancer. Daguang Wang, et al. Am J Pathol. 2011 Oct;179(4):1657-1666. PMC3181400

Text mining of the figure suggests these Homo sapiens genes: TOP1, TDP1, XIAP, SLC26A1, CCNE1, CCNE2, ARNT2, EIF2AK3, SRC, DNER, EPAS1, CDH1, PRKCA, HIF3A, PCNA, SRSF6, CTNNB1, AKT2, NOTCH4, AKT1, HIF1A, AKT3, ARNT
